Pathway figure: Folate cycle, methionine cycle and transsulfuration pathway
Paper: Transsulfuration Pathway Products and H2S-Donors in Hyperhomocysteinemia: Potential Strategies Beyond Folic Acid. Lorenzo Flori, et al. Int J Mol Sci. 2025 Jul;26(13). PMC12249890, F1
Automatic matches of the figure's words to Homo sapiens gene names (unchecked): BHMT, CBS, CAT, CSAD

Caption: Schematic representation of the folate cycle, methionine cycle and transsulfuration pathway. Abbreviations: 3-MST, 3-mercaptopyruvate sulfurtransferase; BHMT, betaine-homocysteine methyltransferase; CAT, cysteine aminotransferase; CBS, cystathionine β-synthase; CDO, cysteine dioxygenase enzyme; CSA, cysteine sulfinic acid; CSAD, cysteine sulfinic acid decarboxylase; CSE, cystathionine γ-liase; Cys, cysteine; DMG, dimethylglycine; Glut, glutamate; GS, glutathione synthetase; GSH, reduced glutathione; H2S, hydrogen sulfide; Hcy, homocysteine; HTAU-DH, hypotaurine dehydrogenase; Met, methionine; MS, methionine synthase; MTHFR, methylenetetrahydrofolate reductase; SAH, S-adenosyl homocysteine; SAM, S-adenosyl methionine; THF, tetrahydrofolate; γ-GCS, γ-glutamyl cysteine synthetase; γ-Glu-Cys, γ-glutamyl cysteine
